Ppp1r13l (MGI:MGI:3525053)
Organism: Mus musculus
Type: Gene Ontology causal activity model

Annotated activities:
- Ppp1r13l acts causally upstream of or within cardiac muscle contraction [mutant phenotype: PMID 15661756]
- Ppp1r13l acts causally upstream of or within post-embryonic development [mutant phenotype: PMID 15661756]
- Ppp1r13l acts causally upstream of or within multicellular organismal-level homeostasis [mutant phenotype: PMID 15661756]
- Ppp1r13l acts causally upstream of or within embryonic camera-type eye development [mutant phenotype: PMID 15661756]
- Ppp1r13l acts causally upstream of or within hair cycle [mutant phenotype: PMID 15661756]
- Ppp1r13l acts causally upstream of or within cardiac right ventricle morphogenesis [mutant phenotype: PMID 15661756]
- Ppp1r13l acts causally upstream of or within ventricular cardiac muscle tissue development [mutant phenotype: PMID 15661756]
- Ppp1r13l acts causally upstream of or within multicellular organism growth [mutant phenotype: PMID 15661756]
- Ppp1r13l acts causally upstream of or within negative regulation of transcription by RNA polymerase II (input Icam1) [mutant phenotype: PMID 15661756]
- Ppp1r13l has protein binding; input Rela [physical interaction: PMID 15661756]